MNXR169559: reaction in the MetaNetX namespace

Reaction: prostaglandin J2-S-(S)-glutathione (MNXM163565) = glutathione (MNXM490899) + prostaglandin J2 (MNXM7704)
Mass and charge balanced.
Compounds:
- prostaglandin J2-S-(S)-glutathione (MNXM163565; chebi:133772), C30H45N3O10S, charge -2, SMILES CCCCC[C@H](O)/C=C/[C@H]1C(=O)C[C@H](SC[C@H](NC(=O)CC[C@H]([NH3+])C(=O)[O-])C(=O)NCC(=O)[O-])[C@@H]1C/C=C\CCCC(=O)[O-]
- glutathione (MNXM490899; chebi:57925), C10H16N3O6S, charge -1, SMILES [NH3+][C@@H](CCC(=O)N[C@@H](CS)C(=O)NCC(=O)[O-])C(=O)[O-]
- prostaglandin J2 (MNXM7704; chebi:133396), C20H29O4, charge -1, SMILES CCCCC[C@H](O)/C=C/[C@H]1C(=O)C=C[C@@H]1C/C=C\CCCC(=O)[O-]

The same reaction in each source database:
- Rhea 50808: prostaglandin J2 + glutathione = prostaglandin J2-S-(S)-glutathione
